Organism: Escherichia coli K-12 MG1655
Source: RegulonDB 14.5
Location: 2467855-2470462, forward strand
Promoter sequences: the transcription start is the capital letter

Genes in order:
1. yfdG (b2350): CPS-53 (KpLE1) prophage; putative bactoprenol-linked glucose translocase
2. yfdH (b2351): CPS-53 (KpLE1) prophage; bactoprenol glucosyl transferase
3. yfdI (b2352): CPS-53 (KpLE1) prophage; serotype-specific glucosyl transferase YfdI

Transcription units:
- yfdG, yfdH, yfdI. Weak evidence.

Operon: yfdGHI
